NAD Metabolism in Homo sapiens
Subsystem of RECON1, a genome-scale metabolic model of Homo sapiens. It holds 23 reactions and 15 genes.

1. NAD kinase (NADK), EC 2.7.1.23
   ATP + Nicotinamide adenine dinucleotide => ADP + H+ + Nicotinamide adenine dinucleotide phosphate  (cytosol)
   Genes: NADK

2. NAD nucleosidase (NADN), EC 3.5.1.-, 3.2.2.5, 3.2.2.6
   H2O + Nicotinamide adenine dinucleotide => ADPribose + H+ + Nicotinamide  (cytosol)

3. NMN synthetase (NMNS), EC 2.4.2.12
   H+ + Nicotinamide + 5-Phospho-alpha-D-ribose 1-diphosphate => NMN + Diphosphate  (cytosol)

4. Nicotinamide-nucleotide adenylyltransferase (NMNAT), EC 2.7.7.18, 2.7.7.1
   ATP + H+ + NMN <=> Nicotinamide adenine dinucleotide + Diphosphate  (cytosol)
   Genes: NMNAT3 or NMNAT2 or NMNAT2

5. Nicotinamide N methyltransferase (NNMT), EC 2.1.1.1
   S-Adenosyl-L-methionine + Nicotinamide => 1 Methylnicotinamide + S-Adenosyl-L-homocysteine  (cytosol)
   Genes: NNMT

6. Purine nucleoside phosphorylase (PNP), EC 2.4.2.1
   Phosphate + N Ribosylnicotinamide <=> H+ + Nicotinamide + Alpha-D-Ribose 1-phosphate  (cytosol)
   Genes: PNP

7. Nucleotide phosphatase (NP1), EC 2.4.2.1
   H+ + Nicotinate + Alpha-D-Ribose 1-phosphate => Nicotinate D-ribonucleoside + Phosphate  (cytosol)
   Genes: PNP

8. Nicotinate D-ribonucleotide synthase (ATP) (NICRNS), EC 2.7.1.173
   ATP + Nicotinate D-ribonucleoside => ADP + H+ + Nicotinate D-ribonucleotide  (cytosol)

9. Nicotinate-nucleotide adenylyltransferase (NNATr_copy1), EC 2.7.7.18, 2.7.7.1
   ATP + H+ + Nicotinate D-ribonucleotide => Deamino-NAD+ + Diphosphate  (cytosol)
   Genes: ENPP3 or ENPP2 or ENPP1

10. Deamino-NAD+ nucleotidohydrolase (DNADDP), EC 3.6.1.22, 3.6.1.9
   Deamino-NAD+ + H2O => AMP + 2 H+ + Nicotinate D-ribonucleotide  (cytosol)
   Genes: ENPP3 or ENPP1 or ENPP2

11. Nicotinate-nucleotide adenylyltransferase (NNATr_copy2), EC 2.7.7.18, 2.7.7.1
   ATP + H+ + Nicotinate D-ribonucleotide <=> Deamino-NAD+ + Diphosphate  (cytosol)
   Genes: NMNAT2 or NMNAT3 or NMNAT2

12. Nicotinate-mononucleotide adenylyltransferase (NADS2), EC 6.3.5.1
   ATP + Deamino-NAD+ + L-Glutamine + H2O => AMP + L-Glutamate + H+ + Nicotinamide adenine dinucleotide + Diphosphate  (cytosol)
   Genes: NADSYN1

13. 5'-nucleotidase (NT5C), EC 3.1.3.5, 3.1.3.-
   H2O + Nicotinate D-ribonucleotide => Nicotinate D-ribonucleoside + Phosphate  (cytosol)
   Genes: NT5C2

14. NAD nucleosidase,extracellular (NADNe), EC 3.5.1.-, 3.2.2.5, 3.2.2.6
   H2O + Nicotinamide adenine dinucleotide => ADPribose + H+ + Nicotinamide  (extracellular space)
   Genes: CD38

15. NADP nucleosidase (NADPN), EC 3.2.2.6
   H2O + Nicotinamide adenine dinucleotide phosphate => ADPribose 2'-phosphate + H+ + Nicotinamide  (cytosol)

16. NADP nucleosidase,extracellular (NADPNe), EC 3.2.2.6
   H2O + Nicotinamide adenine dinucleotide phosphate => ADPribose 2'-phosphate + H+ + Nicotinamide  (extracellular space)
   Genes: CD38

17. Nicotinamide nucleotide adenylyltransferase  mitochondrial (NMNATm), EC 2.7.7.18, 2.7.7.1
   ATP + H+ + NMN => Nicotinamide adenine dinucleotide + Diphosphate  (mitochondria)
   Genes: NMNAT3

18. Nicotinamide-nucleotide adenylyltransferase (NMNATn), EC 2.7.7.18, 2.7.7.1
   ATP + H+ + NMN => Nicotinamide adenine dinucleotide + Diphosphate  (nucleus)
   Genes: NMNAT1

19. Nicotinate nucleotide adenylyltransferase  mitochondrial (NNATm), EC 2.7.7.18, 2.7.7.1
   ATP + H+ + Nicotinate D-ribonucleotide => Deamino-NAD+ + Diphosphate  (mitochondria)
   Genes: NMNAT3

20. ATP:nicotinamide-nucleotide adenylyltransferase, nucleus (NNATn), EC 2.7.7.18, 2.7.7.1
   ATP + H+ + Nicotinate D-ribonucleotide => Deamino-NAD+ + Diphosphate  (nucleus)
   Genes: NMNAT1

21. Nicotinate-nucleotide diphosphorylase (carboxylating) (NNDPR), EC 2.4.2.19
   2 H+ + 5-Phospho-alpha-D-ribose 1-diphosphate + Quinolinate => CO2 + Nicotinate D-ribonucleotide + Diphosphate  (cytosol)
   Genes: QPRT

22. Ribosylnicotinamide kinase (RNMK), EC 2.7.1.22
   ATP + N Ribosylnicotinamide => ADP + H+ + NMN  (cytosol)
   Genes: NMRK1

23. NAD(P) transhydrogenase (THD1m), EC 1.6.1.5, 1.6.1.2
   H+ [cytosol] + Nicotinamide adenine dinucleotide - reduced [mitochondria] + Nicotinamide adenine dinucleotide phosphate [mitochondria] <=> H+ [mitochondria] + Nicotinamide adenine dinucleotide [mitochondria] + Nicotinamide adenine dinucleotide phosphate - reduced [mitochondria]
   Genes: NNT or NNT